Compound: 3-Aminoavenalumate
KEGG compound C22849
Also called: (2E,4E)-5-(3-Amino-4-hydroxyphenyl)penta-2,4-dienoate

Properties
- Formula: C11H11NO3
- Exact mass: 205.0739
- Mol weight: 205.21

Reactions
- ATP + 3-Aminoavenalumate + Nitrite <=> AMP + Diphosphate + 3-Diazoavenalumate + H2O (R13241, EC 6.7.1.2)

Cross-references
- PubChem: 497620202
